Organism: Homo sapiens
Source: scConnect, family

Members (4):
- JAK1, JAK2, JAK3, TYK2

Category: Janus kinase (JakA) family